L-tryptophan biosynthesis in Salmonella newport (strain SL254)

Class: Amino-acid biosynthesis

Sub-pathway: L-tryptophan from chorismate
Step 5 of 5: Tryptophan synthase alpha chain, gene trpA (SNSL254_A1854), UniProt B4T6X2, EC 4.2.1.20
  (1S,2R)-1-C-(indol-3-yl)glycerol 3-phosphate + L-serine = D-glyceraldehyde 3-phosphate + L-tryptophan + H2O [RHEA:10532]
  Evidence for the pathway: by sequence model
Step 5 of 5: Tryptophan synthase beta chain, gene trpB (SNSL254_A1853), UniProt B4T6X1, EC 4.2.1.20
  (1S,2R)-1-C-(indol-3-yl)glycerol 3-phosphate + L-serine = D-glyceraldehyde 3-phosphate + L-tryptophan + H2O [RHEA:10532]
  Cofactors: pyridoxal 5'-phosphate
  Function: The beta subunit is responsible for the synthesis of L-tryptophan from indole and L-serine.
  Evidence for the pathway: by sequence model
